2-nitrotoluene degradation

Organisms with evidence: Acidovorax sp. JS42
Source: MetaCyc
The source copy stores no step order; order and directions below are inferred from shared metabolites.

Identifier: PWY-5641
Pathway class: Nitrotoluene Degradation
Expected taxonomic range: Bacteria
Key reactions: 2-nitrotoluene dioxygenase
References: PMID 8002568, 7944378, 7765729, 16000792, 9495758

Summary:
General Background

Nitroaromatic compounds such as nitrophenols, nitrotoluenes and nitrobenzoates, are used in the synthesis of pesticides, plasticizers, dyes, pharmaceuticals, and explosives. These compounds are contaminants of waste waters, rivers and groundwater, and of the atmosphere [Leuenberger88]. In most cases nitroaromatic compounds are highly toxic to living organisms, and several of them have been listed as priority pollutants by the U.S. Environmental Protection Agency [Callahan79].

Despite their toxicity, these compounds can be degraded by several microorganisms. These degradation pathways almost always start with the removal or replacement of the nitro group [PMID 7765729]. The mechanisms in which bacteria are able to remove the nitro group can be divided into two broad categories - oxidative and reductive. In oxidative pathways the nitro group is released in the form of nitrite, usually catalyzed by a mono- or di-oxygenase enzymes. For examples, see 2-nitrotoluene degradation and 4-Nitrotoluene Degradation. In reductive pathways the nitro group is reduced via a nitroso intermediate to a hydroxylamino group, and sometime further to an amino group, and is released in the form of ammonia. For examples see 4-nitrotoluene degradation II and 4-nitrobenzoate degradation.

About This Pathway

Acidovorax sp. JS42 is a proteobacterium that was isolated from nitrobenzene-contaminated soil and groundwater. The organism can grow on 2-nitrotoluene as the sole source of carbon, nitrogen, and energy. 2-nitrotoluene is rapidly metabolized during growth with concomitant release of nitrite [PMID 7944378].

Extracts prepared from cells grown with 2-nitrotoluene oxidize the compoud to 3-methylcatechol and nitrite in the presence of NAD(P)H and ferrous iron [PMID 8002568]. 2-nitrotoluene dioxygenase complex, the enzyme responsible for this reaction, is a three component dioxygenase system and has been purified and well characterized [PMID 8002568, 9495758, 16000792]. The enzymatic activities of other two enzymes of the pathway, 3-methylcatechol 2,3-dioxygenase and 2-hydroxy-6-oxohepta-2,4-dienoate hydrolase, were demonstrated in the extracts, but the enzymes have not been purified, and the enzymes are not well characterized [PMID 7944378].

Reaction steps:
1. 2-nitrotoluene + oxygen + NADH => 3-methylcatechol + nitrite + NAD+ (EC 1.14.12.23; RXN-8819)
   enzyme: 2-nitrotoluene dioxygenase [Acidovorax sp. JS42], encoded by ntdAa (P95564) + ntdAb (P95563) + ntdAd (P95565); cofactors: a Rieske [2Fe-2S] iron-sulfur cluster, FAD
   enzyme: 2-nitrotoluene dioxygenase, encoded by cnbAa (F4Y9I5) + cnbAb (F4Y9I4) + cnbAc (F4Y9J0) + cnbAd (F4Y9J1); cofactors: a Rieske [2Fe-2S] iron-sulfur cluster
   enzyme: 2-nitrotoluene 1,2-dioxygenase [Comamonas sp. JS765], encoded by nbzAb (Q8RTL5) + nbzAd (Q8RTL3) + nbzAc (Q8RTL4); cofactors: a Rieske [2Fe-2S] iron-sulfur cluster, FAD
   enzyme: 2-nitrotoluene dioxygenase [Acidovorax sp. JS42], encoded by ntdAc
   enzyme: 2-nitrotoluene dioxygenase [Comamonas sp. JS765], encoded by nbzAa
2. 3-methylcatechol + oxygen => (2Z,4E)-2-hydroxy-6-oxohepta-2,4-dienoate + H+ (EC 1.13.11.2; CATECHOL-2-3-DIOXYGENASE-RXN)
   enzyme: catechol 2,3-dioxygenase [Ralstonia pickettii], encoded by tbuE (Q59220)
   enzyme: 3-methylcatechol 2,3-dioxygenase [Pseudomonas putida], encoded by todE (Pput_2876)
   enzyme: catechol 2,3-dioxygenase, gene not recorded
   enzyme: 3-methylcatechol 2,3-dioxygenase, gene not recorded
   enzyme: Methylcatechol 2,3-dioxygenase [Burkholderia cepacia], encoded by tomB
3. (2Z,4E)-2-hydroxy-6-oxohepta-2,4-dienoate + H2O => (2Z)-2-hydroxypenta-2,4-dienoate + H+ + acetate (EC 3.7.1.25; 2-OH-6-OXOHEPTA-2-4-DIENOATE-HYDR-RXN)
   enzyme: 2-hydroxy-6-oxohepta-2,4-dienoate hydrolase, gene not recorded (protein 2-hydroxy-6-oxohepta-2,4-dienoate hydrolase subunit)
   enzyme: 2-hydroxy-6-oxohepta-2,4-dienoate hydrolase [Pseudomonas putida], encoded by todF (Pput_2882)

Genes (16): ntdAa, ntdAb, ntdAd, cnbAa, cnbAb, cnbAc, cnbAd, nbzAb, nbzAd, nbzAc, ntdAc, nbzAa, tbuE, todE, tomB, todF
